Causal activity model. Organism: Danio rerio.

1. cholinesterase activity, enabled by ces2b [direct assay: PMID 33662568]

Gene products: ces2b

Model: butyrylcholinesterase activity enabled by ces2b (D.rerio)